inositol phosphorylceramide mannosyltransferase catalytic subunit
KEGG ortholog K22721
Symbol: CSG1, SUR1, CSH1
EC: 2.4.1.370

## Functional classification
KEGG Orthology (KO) > Not Included in Pathway or Brite > Unclassified: metabolism > Enzymes with EC numbers
Enzymes > 2. Transferases > 2.4  Glycosyltransferases > 2.4.1  Hexosyltransferases > 2.4.1.370  inositol phosphorylceramide mannosyltransferase

## Genes in model organisms
Saccharomyces cerevisiae (budding yeast): CSH1, SUR1
Schizosaccharomyces pombe (fission yeast): imt2, imt3, imt1

## Cross-references
COG: COG3774
GO: 0103064
CAZy: GT32

## References
Uemura S et al. Csg1p and newly identified Csh1p function in mannosylinositol phosphorylceramide synthesis by interacting with Csg2p. J Biol Chem 278:45049-55 (2003) doi:10.1074/jbc.M305498200
